Organism: Mus musculus

Receptors in cell-cell communication lists:
Slc16a2 (Monocarboxylate transporter 8): listed by MEBOCOST; metabolite transporter
Thra (Thyroid hormone receptor alpha): listed by MEBOCOST; metabolite nuclear receptor
Thrb (Thyroid hormone receptor beta): listed by MEBOCOST; metabolite nuclear receptor

Ligand: Thyroxine